Pyridoxal 5'-phosphate salvage in Legionella pneumophila (strain Paris)

Class: Cofactor metabolism

Sub-pathway: pyridoxal 5'-phosphate from pyridoxamine 5'-phosphate
Step 1 of 1: Pyridoxine/pyridoxamine 5'-phosphate oxidase, gene pdxH (lpp0601), UniProt Q5X7K4, EC 1.4.3.5
  pyridoxamine 5'-phosphate + O2 + H2O = pyridoxal 5'-phosphate + H2O2 + NH4(+) [RHEA:15817]
  pyridoxine 5'-phosphate + O2 = pyridoxal 5'-phosphate + H2O2 [RHEA:15149]
  Cofactors: FMN
  Function: Catalyzes the oxidation of either pyridoxine 5'-phosphate (PNP) or pyridoxamine 5'-phosphate (PMP) into pyridoxal 5'-phosphate (PLP).
  Evidence for the pathway: by sequence model

Sub-pathway: pyridoxal 5'-phosphate from pyridoxine 5'-phosphate
Step 1 of 1: Pyridoxine/pyridoxamine 5'-phosphate oxidase, gene pdxH (lpp0601), UniProt Q5X7K4, EC 1.4.3.5
  pyridoxamine 5'-phosphate + O2 + H2O = pyridoxal 5'-phosphate + H2O2 + NH4(+) [RHEA:15817]
  pyridoxine 5'-phosphate + O2 = pyridoxal 5'-phosphate + H2O2 [RHEA:15149]
  Cofactors: FMN
  Function: Catalyzes the oxidation of either pyridoxine 5'-phosphate (PNP) or pyridoxamine 5'-phosphate (PMP) into pyridoxal 5'-phosphate (PLP).
  Evidence for the pathway: by sequence model
